ModelSEED biochemistry: compounds

3-methyllanthionine (cpd46444): formula C7H14N2O4S, charge 0, mass 222.259; SMILES C[C@H](SC[C@H]([NH3+])C(=O)[O-])[C@H]([NH3+])C(=O)[O-]; InChIKey NSGOABPZARPCFM-YUPRTTJUSA-N; MetaCyc CPD-25467
methylcobinamide (cpd46445): formula C49H75CoN11O8, charge 1, mass 1005.13; SMILES CC1=C2[N]3[C@H]([C@H](CC(N)=O)[C@@]2(C)CCC(=O)NC[C@@H](C)O)[C@]2(C)[N+]4=C(C(C)=C5[N+]6=C(C=C7[N+](=C1[C@@H](CCC(N)=O)C7(C)C)[Co-2]364[CH3])[C@@H](CCC(N)=O)[C@]5(C)CC(N)=O)[C@@H](CCC(N)=O)[C@]2(C)CC(N)=O; InChIKey VOECEIIMSIOLJH-VUCSARQQSA-P; MetaCyc CPD-24497
cyanocob(II)inamide (cpd46446): formula C49H72CoN12O8, charge 0, mass 1016.113; SMILES CC1=C2[N]3[C@H]([C@H](CC(N)=O)[C@@]2(C)CCC(=O)NC[C@@H](C)O)[C@]2(C)[N+]4=C(C(C)=C5[N+]6=C(C=C7[N+](=C1[C@@H](CCC(N)=O)C7(C)C)[Co-3]364[C]#N)[C@@H](CCC(N)=O)[C@]5(C)CC(N)=O)[C@@H](CCC(N)=O)[C@]2(C)CC(N)=O; InChIKey GGVNUEYERBMHGS-VUCSARQQSA-P; MetaCyc CPD-22314
pyridine-2-aldoxime (cpd46447): formula C6H6N2O, charge 0, mass 122.126; SMILES O/N=C/c1ccccn1; InChIKey MTFJSAGADRTKCI-VMPITWQZSA-N; synonyms (NE)-N-(pyridin-2-ylmethylidene)hydroxylamine; 2-pyridinealdoxime; 2-pyridinecarbaldehyde oxime; syn-2-pyridinealdoxime; MetaCyc CPD-25873
aquacob(II)inamide (cpd46448): formula C48H73CoN11O9, charge 0, mass 1008.111; SMILES CC1=C2[N]3[C@H]([C@H](CC(N)=O)[C@@]2(C)CCC(=O)NC[C@@H](C)O)[C@]2(C)[N+]4=C(C(C)=C5[N+]6=C(C=C7[N+](=C1[C@@H](CCC(N)=O)C7(C)C)[Co-3]364[OH])[C@@H](CCC(N)=O)[C@]5(C)CC(N)=O)[C@@H](CCC(N)=O)[C@]2(C)CC(N)=O; InChIKey PUBCAJGBHUXWNZ-VUCSARQQSA-P; synonyms aquocob(II)inamide; MetaCyc CPD-22315
pyridine-4-aldoxime (cpd46449): formula C6H6N2O, charge 0, mass 122.126; SMILES O/N=C/c1ccncc1; InChIKey OFYLBLSSPQTTHT-VMPITWQZSA-N; synonyms (NE)-N-(pyridin-4-ylmethylidene)hydroxylamine; 4-pyridinealdoxime; isonicotinaldehyde oxime; isonicotinaldoxime; MetaCyc CPD-25874
aquacyanocob(III)inamide (cpd46450): formula C49H73CoN12O9, charge 0, mass 1034.129; SMILES CC1=C2[N]3[C@H]([C@H](CC(N)=O)[C@@]2(C)CCC(=O)NC[C@@H](C)O)[C@]2(C)[N+]4=C(C(C)=C5[N+]6=C(C=C7[N+](=C1[C@@H](CCC(N)=O)C7(C)C)[Co-3]364([OH])[C]#N)[C@@H](CCC(N)=O)[C@]5(C)CC(N)=O)[C@@H](CCC(N)=O)[C@]2(C)CC(N)=O; InChIKey LKOGOCUTTQBRDA-LDIWWUKTSA-P; synonyms cyano-aquo-cob(III)inamide; MetaCyc CPD-22316
benzaldehyde oxime (cpd46451): formula C7H7NO, charge 0, mass 121.138; SMILES O/N=C/c1ccccc1; InChIKey VTWKXBJHBHYJBI-SOFGYWHQSA-N; synonyms benzaldoxime; MetaCyc CPD-25872
N6-tuberculosinyladenosine (cpd46452): formula C30H45N5O4, charge 0, mass 539.717; SMILES C/C(=C\CNc1ncnc2c1ncn2[C@@H]1O[C@H](CO)[C@@H](O)[C@H]1O)CC[C@@]1(C)[C@@H]2CCCC(C)(C)C2=CC[C@@H]1C; InChIKey IOTASWRTCSBDHH-WAHYGVONSA-N; synonyms N6-TbAd; MetaCyc CPD-23317; reaction: H+ + N6-tuberculosinyladenosine => 1-tuberculosinyladenosine (rxn60513)
mu-oxo-protoheme dimer (cpd46454): formula C68H60Fe2N8O9, charge -4, mass 1244.964; SMILES C=CC1=C(C)C2=Cc3c(C=C)c(C)c4[n]3[Fe-2]35([O][Fe-2]678[n]9c%10c(C)c(C=C)c9C=C9C(C)=C(C=C)C(=[N+]96)C=c6c(C)c(CCC(=O)[O-])c([n]67)=CC6=[N+]8C(=C%10)C(C)=C6CCC(=O)[O-])[n]6c(c(C)c(CCC(=O)[O-])c6=CC6=[N+]3C(=C4)C(C)=C6CCC(=O)[O-])=CC1=[N+]25; InChIKey QXZQHNPBVJHNQK-WXANJEGJSA-F; synonyms [Fe(III)PPIX]2O; mu-oxo bisheme protoheme IX dimer; MetaCyc CPD1P3V-2
trans heme d (cpd46455): formula C34H32FeN4O6, charge 0, mass 648.497; SMILES C=CC1=C(C)C2=Cc3c(C=C)c(C)c4[n]3[Fe]35[n]6c(c(C)c(CCC(=O)[O-])c6=CC6=[N+]3C(=C4)[C@@](C)(O)[C@@]6(O)CCC(=O)[O-])=CC1=[N+]25; InChIKey NRYJNPDILSVLOL-UHRRHBDKSA-L; MetaCyc CPD-23430
ferroheme oP1 (cpd46456): formula C54H62FeN4O4, charge -2, mass 886.955; SMILES C=CC1=C(C)C2=[N+]3C1=Cc1c(C)c(CCC(=O)[O-])c4[n]1[Fe-2]31[n]3c(c(C)c(/C=C/C/C=C(\C)CC/C=C(\C)CC/C=C(\C)CCC=C(C)C)c3=C2)=CC2=[N+]1C(=C4)C(CCC(=O)[O-])=C2C; InChIKey FAKIAYSHNMSEGO-CABQFBGCSA-L; MetaCyc CPD-22273; reaction: ferroheme oP2 => H2O + ferroheme oP1 (rxn60431)
ferroheme oT (cpd46457): formula C49H54FeN4O4, charge -2, mass 818.837; SMILES C=CC1=C(C)C2=[N+]3C1=Cc1c(C)c(CCC(=O)[O-])c4[n]1[Fe-2]31[n]3c(c(C)c(/C=C/C/C=C(\C)CC/C=C(\C)CCC=C(C)C)c3=C2)=CC2=[N+]1C(=C4)C(CCC(=O)[O-])=C2C; InChIKey XENWPCMTXCIIEM-YSKCIBOZSA-L; MetaCyc CPD-22274; reaction: ferroheme o => H2O + ferroheme oT (rxn57821)
2-vinyl-4,6,7-tripropanoate porphyrin (cpd46459): formula C35H33N4O6, charge -3, mass 605.669; SMILES C=Cc1c(C)c2cc3nc(cc4[nH]c(cc5nc(cc1[nH]2)C(C)=C5CCC(=O)[O-])c(C)c4CCC(=O)[O-])C(CCC(=O)[O-])=C3C; InChIKey KECOXFKVIHSIBO-UJJXFSCMSA-K; synonyms 3-[7,18-bis(2-carboxyethyl)-12-ethenyl-3,8,13,17-tetramethyl-21,23-dihydroporphyrin-2-yl]propanoate; harderoporphyrin; MetaCyc CPD-23422
chlorophyll a'2 (cpd46460): formula C55H72MgN4O5, charge 0, mass 892.495; SMILES C=CC1=C(C)C2=[N]3->[Mg]45<-[N]6=C(C=c7c(C)c(C=C)c([n]74)=C2)[C@@H](C)[C@H](CCC(=O)OC/C=C(\C)CCC[C@H](C)CCC[C@H](C)CCCC(C)C)C6=C2c4c(c(C)c([n]45)C=C13)C(O)C2C(=O)OC; synonyms DV-Chl a'; divinyl chlorophyll a'; MetaCyc CPD-23000
ferrioxamine B (cpd46461): formula C25H46FeN6O8, charge 1, mass 614.521; SMILES CC1=[O]~[Fe]2345<-[O]=C(CCC(=O)NCCCCCN([O]2)C(=[O]->3)CCC(=O)NCCCCCN1[O]4)N(CCCCC[NH3+])[O]5; MetaCyc CPD-22419; reaction: Deferoxamine + Fe+3 <=> 3 H+ + ferrioxamine B (rxn60377)
triacetylfusarinine C (cpd46462): formula C39H57FeN6O15, charge 0, mass 905.757; SMILES CC(=O)N[C@H]1CCCN2[O][Fe-3]3456[O]N(CCC[C@H](NC(C)=O)C(=O)OCC/C(C)=C\C(=[O+]3)N(CCC[C@H](NC(C)=O)C(=O)OCC/C(C)=C\C2=[O+]4)[O]5)C(=[O+]6)/C=C(/C)CCOC1=O; InChIKey LENNKTLIRMTIBL-IJGXQDLJSA-N; MetaCyc CPD-22377
pheophytin a2 (cpd46463): formula C55H72N4O5, charge 0, mass 869.198; SMILES C=CC1=C(C)c2cc3[nH]c(cc4nc(c5c6[nH]c(cc1n2)c(C)c6C(=O)[C@@H]5C(=O)OC)[C@@H](CCC(=O)OC/C=C(\C)CCC[C@H](C)CCC[C@H](C)CCCC(C)C)[C@@H]4C)c(C)c3C=C; InChIKey KHGGQGTUEUNWJT-RCBXBCQGSA-N; synonyms DV-pheophytin a; divinyl pheophytin a; MetaCyc CPD-23001
ferrirubin (cpd46464): formula C41H64FeN9O17, charge 0, mass 1010.854; SMILES C/C(=C/C(=O)N([O-])CCC[C@@H]1N=C(O)[C@H](CCCN([O-])C(=O)/C=C(/C)CCO)N=C(O)[C@H](CCCN([O-])C(=O)/C=C(/C)CCO)N=C(O)[C@H](CO)N=C(O)[C@H](CO)N=C(O)CN=C1O)CCO.[Fe+3]; InChIKey SEQVPEQKJMMKNO-RQCMKQRDSA-N; synonyms ferrirhodin; MetaCyc CPD-22378
1-(4-methoxyphenyl)-1,2-propanediol (cpd46465): formula C10H14O3, charge 0, mass 182.219; SMILES COc1ccc(C(O)C(C)O)cc1; InChIKey MRDZSBVJWOXBRW-UHFFFAOYSA-N; synonyms 1-(4-methoxyphenyl)propane-1,2-diol; threo-anethole glycol; MetaCyc CPD-23592
4-phenyl-2-butanol (cpd46466): formula C10H14O, charge 0, mass 150.22; SMILES CC(O)CCc1ccccc1; InChIKey GDWRKZLROIFUML-UHFFFAOYSA-N; synonyms 4-phenylbutan-2-ol; MetaCyc CPD-23646
2-methyl-1-phenylpropane-1,2-diol (cpd46467): formula C10H14O2, charge 0, mass 166.219; SMILES CC(C)(O)C(O)c1ccccc1; InChIKey UPFQJMVQJWHPOL-UHFFFAOYSA-N; synonyms 2-methyl-1-phenyl-1,2-propanediol; MetaCyc CPD-23586
cyclohex-2-en-1-ol (cpd46468): formula C6H10O, charge 0, mass 98.144; SMILES OC1C=CCCC1; InChIKey PQANGXXSEABURG-UHFFFAOYSA-N; synonyms 2-cyclohexenol; cyclohex-2-enol; MetaCyc CPD-23639
1-phenylpropane-1,2-diol (cpd46469): formula C9H12O2, charge 0, mass 152.193; SMILES CC(O)C(O)c1ccccc1; InChIKey MZQZXSHFWDHNOW-UHFFFAOYSA-N; synonyms erythro-1-phenylpropane-1,2-diol; MetaCyc CPD-23562
methyl 2-(1-hydroxyethyl)pentanoate (cpd46470): formula C8H16O3, charge 0, mass 160.213; SMILES CCCC(C(=O)OC)C(C)O; InChIKey OVJAAHWATWTMSG-UHFFFAOYSA-N; synonyms 2-(1-hydroxyethyl)valeric acid methyl ester; MetaCyc CPD-23615
phenylpropanol (cpd46471): formula C9H12O, charge 0, mass 136.193; SMILES CCC(O)c1ccccc1; InChIKey DYUQAZSOFZSPHD-UHFFFAOYSA-N; synonyms 1-phenyl-1-propanol; phenycholon; MetaCyc CPD-23552
methyl 3-hydroxy-2-methylbutanoate (cpd46472): formula C6H12O3, charge 0, mass 132.159; SMILES COC(=O)C(C)C(C)O; InChIKey FFJMPYODEQVBEX-UHFFFAOYSA-N; synonyms methyl 3-hydroxy-2-methylbutyrate; MetaCyc CPD-23606
1-phenylbutanol (cpd46473): formula C10H14O, charge 0, mass 150.22; SMILES CCCC(O)c1ccccc1; InChIKey HQRWWHIETAKIMO-UHFFFAOYSA-N; synonyms 1-phenyl-1-butanol; 1-phenylbutan-1-ol; MetaCyc CPD-23536
1,2-dipyridin-2-ylethane-1,2-diol (cpd46474): formula C12H12N2O2, charge 0, mass 216.239; SMILES OC(c1ccccn1)C(O)c1ccccn1; InChIKey HVIBJFDEUPZPPC-UHFFFAOYSA-N; synonyms 1,2-Di(2-pyridyl)ethanediol; 1,2-bis(2-pyridinyl)ethane-1,2-diol; MetaCyc CPD-23596
1-(1-hydroxyethyl)cyclohexanol (cpd46475): formula C8H16O2, charge 0, mass 144.213; SMILES CC(O)C1(O)CCCCC1; InChIKey AHGRFYSCQIEEFX-UHFFFAOYSA-N; synonyms 1-(1-hydroxyethyl)cyclohexan-1-ol; MetaCyc CPD-23588
2-bromobenzyl alcohol (cpd46476): formula C7H7BrO, charge 0, mass 187.036; SMILES OCc1ccccc1Br; InChIKey IOWGHQGLUMEZKG-UHFFFAOYSA-N; synonyms (2-bromophenyl)methanol; o-bromobenzyl alcohol; MetaCyc CPD-23643
piconol (cpd46477): formula C6H7NO, charge 0, mass 109.127; SMILES OCc1ccccn1; InChIKey SHNUBALDGXWUJI-UHFFFAOYSA-N; synonyms 2-pyridinemethanol; 2-pyridyl carbinol; MetaCyc CPD-23566
propyl 2-(1-hydroxyethyl)pentanoate (cpd46478): formula C10H20O3, charge 0, mass 188.266; SMILES CCCOC(=O)C(CCC)C(C)O; InChIKey HSBRYFFPJOHEPX-UHFFFAOYSA-N; MetaCyc CPD-23617
2-chloro-1-phenylethanol (cpd46479): formula C8H9ClO, charge 0, mass 156.611; SMILES OC(CCl)c1ccccc1; InChIKey XWCQSILTDPAWDP-UHFFFAOYSA-N; synonyms styrene chlorohydrin; MetaCyc CPD-23554
propyl 3-hydroxy-2-methylbutanoate (cpd46480): formula C8H16O3, charge 0, mass 160.213; SMILES CCCOC(=O)C(C)C(C)O; InChIKey DDTBNFKSLVBMIH-UHFFFAOYSA-N; MetaCyc CPD-23608
3-tridecanol (cpd46481): formula C13H28O, charge 0, mass 200.364; SMILES CCCCCCCCCCC(O)CC; InChIKey LBSIDDOMEWFXBT-UHFFFAOYSA-N; synonyms tridecan-3-ol; MetaCyc CPD-23548
1-(2-chlorophenyl)-4-phenylbutane-1,2-diol (cpd46482): formula C16H17ClO2, charge 0, mass 276.762; SMILES OC(CCc1ccccc1)C(O)c1ccccc1Cl; InChIKey LGAWOXYRQXKYHU-UHFFFAOYSA-N; MetaCyc CPD-23598
1-phenyl-1,2-butanediol (cpd46483): formula C10H14O2, charge 0, mass 166.219; SMILES CCC(O)C(O)c1ccccc1; InChIKey WFSOUGZEVPHHSM-UHFFFAOYSA-N; synonyms 1-phenylbutane-1,2-diol; MetaCyc CPD-23590
lipopolysaccharide (Brucella abortus) (cpd46484): formula C237H416N16O106P2R, charge -3; SMILES *O[C@@H]1[C@@H](O[C@@H]2[C@@H](O[C@@H]3[C@@H](O[C@@H]4[C@@H](O[C@@H]5[C@@H](O[C@@H]6[C@@H](O[C@@H]7[C@@H](O[C@@H]8[C@H](O)[C@@H](O[C@@H]9[C@H](O)[C@@H](O[C@H]%10[C@H](O)[C@@H](C)O[C@@H](O[C@H]%11[C@H](O)[C@@H](O)[C@H](O[C@@H]%12C[C@](O[C@@H]%13C[C@](OC[C@H]%14O[C@@H](OC[C@H]%15O[C@H](OP(=O)([O-])[O-])[C@H](NC(=O)C[C@@H](CCCCCCCCC)OC(=O)CCCCCCCCCCCCCCC)[C@@H](NC(=O)C[C@H](O)CCCCCCCCCCCCC)[C@@H]%15O)[C@H](NC(=O)C[C@@H](CCCCCCCCC)OC(=O)CCCCCCCCCCCCCCC)[C@@H](NC(=O)C[C@@H](CCCCCCCCCCCCC)OC(=O)CCCCCCCCCCCCCCC)[C@@H]%14OP(=O)([O-])[O-])(C(=O)[O-])O[C@H]([C@H](O)CO)[C@@H]%13O[C@@H]%13O[C@H](CO)[C@@H](O)[C@H](O[C@@H]%14O[C@H](CO[C@@H]%15O[C@H](CO)[C@@H](O)[C@H](O)[C@H]%15N)[C@@H](O[C@@H]%15O[C@H](CO[C@@H]%16O[C@H](CO)[C@@H](O)[C@H](O)[C@H]%16[NH3+])[C@@H](O)[C@H](O)[C@H]%15[NH3+])[C@H](O)[C@H]%14[NH3+])[C@@H]%13O)(C(=O)[O-])O[C@H]([C@H](O)CO)[C@@H]%12O)O[C@@H]%11CO)[C@@H]%10NC(C)=O)O[C@H](CO)[C@H]9O)O[C@H](CO)[C@H]8O)O[C@H](C)[C@@H](NC=O)[C@@H]7O)O[C@H](C)[C@@H](NC=O)[C@@H]6O)O[C@H](C)[C@@H](NC=O)[C@@H]5O)O[C@H](C)[C@@H](NC=O)[C@@H]4O)O[C@H](C)[C@@H](NC=O)[C@@H]3O)O[C@H](C)[C@@H](NC=O)[C@@H]2O)O[C@H](C)[C@@H](NC=O)[C@@H]1O; MetaCyc CPD2B4Q-6; reaction: Brucella abortus O antigen (A form) + lipid A-core oligosaccharide (Brucella) <=> H+ + Bactoprenyl diphosphate + lipopolysaccharide (Brucella abortus) (rxn58907)
3-fluorobenzyl alcohol (cpd46485): formula C7H7FO, charge 0, mass 126.13; SMILES OCc1cccc(F)c1; InChIKey QDHRSLFSDGCJFX-UHFFFAOYSA-N; synonyms (3-fluorophenyl)methanol; m-fluorobenzyl alcohol; MetaCyc CPD-23644
3,4-hexanediol (cpd46486): formula C6H14O2, charge 0, mass 118.175; SMILES CCC(O)C(O)CC; InChIKey POFSNPPXJUQANW-UHFFFAOYSA-N; synonyms 3,4-dihydroxyhexane; hexane-3,4-diol; meso-3,4-hexanediol; MetaCyc CPD-23568
methyl 3-hydroxy-2-methylhexanoate (cpd46487): formula C8H16O3, charge 0, mass 160.213; SMILES CCCC(O)C(C)C(=O)OC; InChIKey ZOXSNMQWSRADLU-UHFFFAOYSA-N; synonyms 3-hydroxy-2-methylhexanoic acid methylester; MetaCyc CPD-23619